RHEA:68108: D-iditol 2-dehydrogenase

Enzyme classification: EC 1.1.1.15, D-iditol 2-dehydrogenase
Equation: L-glucitol + NAD(+) = keto-L-fructose + NADH + H(+)
Left side:
- L-glucitol: CHEBI:28789; formula C6H14O6, charge 0; SMILES OC[C@@H](O)[C@H](O)[C@@H](O)[C@@H](O)CO
- NAD(+) [NAD(1−)]: CHEBI:57540; formula C21H26N7O14P2, charge -1; SMILES NC(=O)c1ccc[n+]([C@@H]2O[C@H](COP(=O)([O-])OP(=O)([O-])OC[C@H]3O[C@@H](n4cnc5c(N)ncnc54)[C@H](O)[C@@H]3O)[C@@H](O)[C@H]2O)c1
Right side:
- keto-L-fructose: CHEBI:37724; formula C6H12O6, charge 0; SMILES O=C(CO)[C@H](O)[C@@H](O)[C@@H](O)CO
- NADH [NADH(2−)]: CHEBI:57945; formula C21H27N7O14P2, charge -2; SMILES NC(=O)C1=CN([C@@H]2O[C@H](COP(=O)([O-])OP(=O)([O-])OC[C@H]3O[C@@H](n4cnc5c(N)ncnc54)[C@H](O)[C@@H]3O)[C@@H](O)[C@H]2O)C=CC1
- H(+) [hydron]: CHEBI:15378; formula H, charge 1; SMILES [H+]
Reaction SMILES (left to right): OC[C@@H](O)[C@H](O)[C@@H](O)[C@@H](O)CO.NC(=O)C1=CC=C[N+]([C@@H]2O[C@H](COP(=O)([O-])OP(=O)([O-])OC[C@H]3O[C@@H](N4C=NC5=C4N=CN=C5N)[C@H](O)[C@@H]3O)[C@@H](O)[C@H]2O)=C1>>O=C(CO)[C@H](O)[C@@H](O)[C@@H](O)CO.NC(=O)C1=CN([C@@H]2O[C@H](COP(=O)([O-])OP(=O)([O-])OC[C@H]3O[C@@H](N4C=NC5=C4N=CN=C5N)[C@H](O)[C@@H]3O)[C@@H](O)[C@H]2O)C=CC1.[H+]
Status: approved, chemically balanced.
Gene Ontology function: GO:0004022 alcohol dehydrogenase (NAD+) activity
Cross-references: MetaCyc RXN-11826; KEGG R08536
Specific form of: a secondary alcohol + NAD(+) = a ketone + NADH + H(+) (RHEA:10740)

Literature: PMID:13373783
